Automatic matches of the figure's words to Homo sapiens gene names (unchecked): SRC, AR, EGFR

Caption: Proposed mechanisms of anticancer activity of digoxin. Digoxin is a phytoestrogen which inhibits AR signaling pathway by preventing AR binding to AR-responsive element (ARE), leading to decrease in AR target genes such as PSA in prostate cancer cells. Digoxin is also known to inhibit HIF-1α synthesis, thereby reducing HIF-1α binding to its cognate element, hypoxia-responsive element (HRE), and suppressing the expression of HIF-1α target genes such as VEGF in cancer cells. Binding of cardiac glycosides to Na+/K+-ATPase is known to activate Src, epidermal growth factor receptor (EGFR) and extracellular signal-regulated kinase 1 and 2 (ERK1/2) phosphorylation, which leads to an accumulation of p21/CIP1 and induction of cell cycle arrest in cancer cells.
Paper: Recent Advances in Drug Repositioning for the Discovery of New Anticancer Drugs. Joong Sup Shim, et al. Int J Biol Sci. 2014;10(7):654-663. PMC4081601, Figure 3
Pathway figure: Proposed mechanisms of anticancer activity of digoxin
